Reaction: acetyl-CoA + ethanol = CoA + ethyl acetate
Mass and charge balanced.

The same reaction in each source database:
- KEGG: Acetyl-CoA + Ethanol <=> CoA + Ethyl acetate
- MetaCyc: ethanol + acetyl-CoA => ethyl acetate + coenzyme A
- Rhea: ethanol + acetyl-CoA = ethyl acetate + CoA
- ModelSEED: Acetyl-CoA + Ethanol = CoA + Ethyl acetate

Names: acetyl-CoA:ethanol O-acetyltransferase; RXN-12363.c; ethanol O-acetyltransferase; alcohol O-acetyltransferase
EC numbers: 2.3.1.268 (ethanol O-acetyltransferase); 2.3.1.84 (alcohol O-acetyltransferase)
Source identifiers: KEGG R11957, MetaCyc RXN-12363, Rhea 55972, ModelSEED rxn22823
MetaNetX MNXR117501
